Organism: Homo sapiens

Complexes listed under this subunit:
1. [this subunit] x5 [PDB; PDB:4f9z]

Subunit: ERP27